PARP1 (Homo sapiens): relations recorded in PhosphoSitePlus

PARP1 has its phosphorylation controlled by ATR [PMID 17525332, 18452278, 19276368, 20363803, 23186163, 25159151 and 3 more]; CDK5 [PMID 18669648, 19415658, 19651622, 19690332, 19691289, 20068231 and 23 more]; MAPK1 [PMID 16627622, 21983960, 23597856]; MET [PMID 26779812, 31399520, 33520371]; PRKAA1 [PMID 20068231, 23186163, 23312004, 23382195, 25159151]; PRKAA2 [PMID 20068231, 23186163, 23312004, 23382195, 25159151]; PRKACA [PMID 18669648, 19415658, 19651622, 19690332, 19691289, 20068231 and 23 more]; PRKDC [PMID 35460603]; SRC [PMID 34762994].
PARP1 has its state changed by PRKAA1 [PMID 10811113, 15126337, 16024610, 16380484, 17916771, 19442239 and 8 more]; PRKAA2 [PMID 20068231, 21145922, 23186163, 23312004, 23382195, 24100277 and 4 more]; SRC [PMID 10811113, 15126337, 16024610, 18296501, 34762994].